Automatic matches of the figure's words to Homo sapiens gene names (unchecked): TGFBR3, SMAD2, SMAD3, SMAD4, SMAD7, SMAD6, AR

Caption: TGF-β signaling pathway in prostate cancer cells. The ligand TGF-β binds to cell transmembrane receptor TGF-βRII (serine threonine kinase), subsequently recruiting TGF-βRI, to form receptor–ligand complex. This process can be promoted by the TGF-βRIII transmembrane receptor. The activated receptor–ligand complex leads to phosphorylation of SMAD2 and SMAD3 in the cytoplasm (receptor activated SMADs) and subsequent formation and nuclear translocation of SMAD2/3 and SMAD4 complex. Once in the nucleus activated Smad4 induces gene transcription for TGF-β target genes regulating proliferation, apoptosis, angiogenesis and EMT. SMAD6/7 negatively regulates R-SMAD activity and nuclear translocation. AR inhibits the TGF-β1/SMAD transcriptional activity, and ultimately TGF-β1-induced growth inhibition and apoptosis. Non-SMAD pathways, including ERK and PI3K/AKT are regulated by TGF-β to promote tumor growth and invasion. In addition, TGF-β promotes tumor growth and metastasis by VEGF-regulated angiogenesis and MMP-9-induced cell invasion. Cofilin coordinates responses to TGF-β required for migratory, invasive and metastatic properties. P, phosphorylation.
Paper: Mechanisms navigating the TGF-β pathway in prostate cancer. Zheng Cao, et al. Asian J Urol. 2015 Jan;2(1):11-18. PMC5645057, F1
Pathway figure: TGFB signaling pathway in prostate cancer cells
